An enzyme

## Reaction
* (3S)-2,3-epoxy-2,3-dihydrosqualene = alpha-amyrin

## Reactions in KEGG
* (S)-2,3-Epoxysqualene <=> alpha-Amyrin (R06471)

## Substrates
* (3S)-2,3-epoxy-2,3-dihydrosqualene

## Products
* alpha-amyrin

## Pathways
* Sesquiterpenoid and triterpenoid biosynthesis (map00909)

Name of this enzyme: alpha-amyrin synthase
EC 5.4.99.40
Class: Isomerases > Intramolecular transferases > Transferring other groups
Systematic name: (3S)-2,3-epoxy-2,3-dihydrosqualene mutase (cyclizing, alpha-amyrin-forming)
Also called: 2,3-oxidosqualene alpha-amyrin cyclase; mixed amyrin synthase

## Comment
* A multifunctional enzyme which produces both alpha- and beta-amyrin (see EC 5.4.99.39, beta-amyrin synthase).

## Orthologs
* lupeol synthase 2 (LUP2, K15815): Arabidopsis LUP2
* alpha/beta-amyrin synthase (PSM, K20658)
* delta/alpha/beta-amyrin synthase (TTS2, K21928)

## History
* EC 5.4.99.40 created 2011

## References
* Morita M et al. Molecular cloning and functional expression of triterpene synthases from pea (Pisum sativum) new alpha-amyrin-producing enzyme is a multifunctional triterpene synthase. Eur J Biochem 267:3453-60 (2000) PMID:10848960
